BLOOD GROUP SYNTHESIS in Cricetulus griseus
Subsystem of iCHOv1_DG44, a genome-scale metabolic model of Cricetulus griseus. It holds 19 reactions and 14 genes.
The model file names no subsystems; reactions are grouped by the subsystem or pathway that their identifiers have in BiGG, VMH, KEGG or MetaCyc, so a group may be only a fragment of its pathway.

1. UDP-GlcNAc:betaGal beta-1,3-N-acetylglucosaminyltransferase 5 (B3GNT51g_cho)
   Galactosyl glucosyl ceramide + UDP-N-acetyl-D-glucosamine -> N-acetyl-beta-D-glucosaminyl-(1->3)-beta-D-galactosyl-(1->4)-beta-D-glucosylceramide + H+ + UDP  (golgi apparatus)
   Genes: B3gnt5
   MetaNetX MNXR96199

2. UDP-GlcNAc:betaGal beta-1,3-N-acetylglucosaminyltransferase 3, Golgi apparatus (B3GNT310g_cho), EC 2.4.1.-, 2.4.1.275
   N-acetyl-beta-D-glucosaminyl-(1->3)-beta-D-galactosyl-(1->4)-beta-D-glucosylceramide + UDPgalactose -> Lactoneotetraosylceramide + H+ + UDP  (golgi apparatus)
   Genes: B4galt1 or B4galt2 or B4galt3 or B4galt4
   Rhea 31499, 31500; KEGG R05977, R09755; MetaNetX MNXR96174

3. Galactoside 2-alpha-L-fucosyltransferase 1 (FUT14g_cho), EC 2.4.1.69
   Lactoneotetraosylceramide + GDP-L-fucose -> Type IIH glycolipid + GDP + H+  (golgi apparatus)
   Genes: Fut1 or Fut2
   Rhea 48304, 48305; KEGG R06024; MetaNetX MNXR99724

4. Type 2 lactosamine alpha-2,3-sialyltransferase (ST3GAL61g_cho), EC 2.4.99.6
   CMP-N-acetylneuraminate + Lactoneotetraosylceramide -> Alpha-N-acetylneuraminosyl-(2->3)-beta-D-galactosyl-(1->4)-N-acetyl-beta-D-glucosaminyl-(1->3)-beta-D-galactosyl-(1->4)-beta-D-glucosylceramide(1-) + CMP + H+  (golgi apparatus)
   Genes: St3gal6 or St3gal3
   Rhea 18914, 18916; KEGG R04656, R06026; MetaNetX MNXR104552

5. UDP-GlcNAc:betaGal beta-1,3-N-acetylglucosaminyltransferase 1 (B3GNT11g_cho)
   Lactoneotetraosylceramide + UDP-N-acetyl-D-glucosamine -> NLc5Cer + H+ + UDP  (golgi apparatus)
   Genes: B3gnt2
   MetaNetX MNXR96170

6. UDP-GlcNAc:betaGal beta-1,3-N-acetylglucosaminyltransferase 3, Golgi apparatus (B3GNT312g_cho)
   NLc5Cer + UDPgalactose -> I-antigen + H+ + UDP  (golgi apparatus)
   Genes: B4galt1 or B4galt3 or B4galt4
   MetaNetX MNXR96178

7. Galactoside 2-alpha-L-fucosyltransferase 1 (FUT16g_cho)
   I-antigen + GDP-L-fucose -> VI2Fuc-nLc6 + GDP + H+  (golgi apparatus)
   Genes: Fut1 or Fut2
   MetaNetX MNXR99728

8. N-acetyllactosaminide beta-1,6-N-acetylglucosaminyl-transferase (GCNTg_cho)
   I-antigen + UDP-N-acetyl-D-glucosamine -> (Gal)3 (Glc)1 (GlcNAc)3 (Cer)1 + H+ + UDP  (golgi apparatus)
   Genes: LOC100763488 or LOC100760161 or LOC100764057
   MetaNetX MNXR100077

9. UDP-GlcNAc:betaGal beta-1,3-N-acetylglucosaminyltransferase 1 (B3GNT12g_cho)
   I-antigen + UDP-N-acetyl-D-glucosamine -> NLc7Cer + H+ + UDP  (golgi apparatus)
   Genes: B3gnt2
   MetaNetX MNXR96172

10. Galactoside 2-alpha-L-fucosyltransferase 1 (FUT12g_cho)
   Lc4Cer + GDP-L-fucose -> Type IH glycolipid + GDP + H+  (golgi apparatus)
   Genes: Fut1 or Fut2
   MetaNetX MNXR99722

11. Fucosyltransferase 3 (galactoside 3(4)-L-fucosyltransferase, Lewis blood group included) 1 (FUT34g_cho)
   Type IH glycolipid + GDP-L-fucose -> Leb glycolipid + GDP + H+  (golgi apparatus)
   Genes: Fut
   MetaNetX MNXR99740

12. Galactoside 2-alpha-L-fucosyltransferase 1 (FUT15g_cho)
   (Gal)3 (GalNAc)1 (Glc)1 (GlcNAc)1 (LFuc)1 (Cer)1 + GDP-L-fucose -> Type IIIH glycolipid + GDP + H+  (golgi apparatus)
   Genes: Fut1 or Fut2
   MetaNetX MNXR99726

13. Galactoside 2-alpha-L-fucosyltransferase 1 (FUT17g_cho)
   (Gal)4 (GalNAc)1 (Glc)1 (GlcNAc)2 (LFuc)1 (Cer)1 + GDP-L-fucose -> (Gal)4 (GalNAc)1 (Glc)1 (GlcNAc)2 (LFuc)2 (Cer)1 + GDP + H+  (golgi apparatus)
   Genes: Fut1 or Fut2
   MetaNetX MNXR99730

14. Galactoside 2-alpha-L-fucosyltransferase 1 (FUT18g_cho)
   I-antigen + 2 GDP-L-fucose -> (Gal)4 (Glc)1 (GlcNAc)3 (LFuc)2 (Cer)1 + 2 GDP + 2 H+  (golgi apparatus)
   Genes: Fut1 or Fut2
   MetaNetX MNXR99732

15. Fucosyltransferase 3 (galactoside 3(4)-L-fucosyltransferase, Lewis blood group included) 1 (FUT31g_cho), EC 2.4.1.65
   Lc4Cer + GDP-L-fucose -> Lea glycolipid + GDP + H+  (golgi apparatus)
   Genes: Fut
   KEGG R06155; MetaNetX MNXR99734

16. Fucosyltransferase 3 (galactoside 3(4)-L-fucosyltransferase, Lewis blood group included) 1 (FUT33g_cho)
   Type IA glycolipid + GDP-L-fucose -> (Gal)2 (GalNAc)1 (Glc)1 (GlcNAc)1 (LFuc)2 (Cer)1 + GDP + H+  (golgi apparatus)
   Genes: Fut
   MetaNetX MNXR99738

17. Fucosyltransferase 3 (galactoside 3(4)-L-fucosyltransferase, Lewis blood group included) 1 (FUT35g_cho)
   Type IB glycolipid + GDP-L-fucose -> (Gal)3 (Glc)1 (GlcNAc)1 (LFuc)2 (Cer)1 + GDP + H+  (golgi apparatus)
   Genes: Fut
   MetaNetX MNXR99742

18. ST3 beta-galactoside alpha-2,3-sialyltransferase 3 (ST3GAL31g_cho)
   CMP-N-acetylneuraminate + Lc4Cer -> (Gal)3 (Glc)1 (GlcNAc)1 (Cer)1 + CMP + H+  (golgi apparatus)
   Genes: St3gal3
   MetaNetX MNXR104550

19. Fucosyltransferase 3 (galactoside 3(4)-L-fucosyltransferase, Lewis blood group included) 1 (FUT32g_cho)
   (Gal)3 (Glc)1 (GlcNAc)1 (Cer)1 + GDP-L-fucose -> IV3-a-Neu5Ac,III4-a-Fuc-Lc4Cer + GDP + H+  (golgi apparatus)
   Genes: Fut
   MetaNetX MNXR99736

Genes: B4galt1, B4galt2, B4galt3, B4galt4, B3gnt5, Fut1, Fut2, Fut, LOC100763488, LOC100760161, LOC100764057, St3gal6, St3gal3, B3gnt2